Thermodynamics of the reactions of fructose 5-dehydrogenase (NADP+) (EC 1.1.1.124), NIST TECRDB

D-fructose(aq) + NADP(aq) = 5-dehydro-D-fructose(aq) + NADPH(aq)
  Avigad G.; Englard S.; Pifko S.; J. Biol. Chem.; 241 373 (1966). Method: spectrophotometry. Buffer: Tris (0.017 mol dm-3) + potassium phosphate (0.0017 mol dm-3).
  - K' 0.000652, T 303.15 K, pH 7.1, rating C
  - K' 8.56E-05, T 303.15 K, pH 6.2, rating C
  - K' 0.000303, T 303.15 K, pH 6.8, rating C
  - K' 0.000177, T 303.15 K, pH 6.55, rating C